# The Mxene-Graphine oxide Membrane (MGOm) Family (TC 1.D.198)

Transporter Classification Database family. Class 1: Channels/Pores; subclass 1.D: Non-Ribosomally Synthesized Channels.

The Mxene-Graphine oxide Membrane (MGOm) Family Two-dimensional MXenes have become a crucial topic in the field of ion transport, owing to their excellent electrochemical performance. Ouyang et al. 2022 presented a strategy for preparing a layered MXene-graphene oxide (GO) membrane via vacuum filtration, which endows the delaminated two-dimensional MXene-GO membrane (MGOm) with excellent electrical conductivity and chemical stability, achieving voltage-gated ion transport behavior. Owing to the presence of charges or dipoles within the membrane's channel, the movement of electrons or dipoles under the influence of a membrane potential is possible. By varying the transmembrane potential, the transition between the closed and open states of the voltage-gated ion channel can be adjusted. When a negative potential is applied at osmotic pressure, the force between the charged MGOm sheet and the cation (K+) is enhanced, promoting ion permeation. Conversely, the application of a positive potential attenuates electrostatic attraction, resulting in a decrease in ion permeability. In addition, the effects of MXene and GO with different modulation ratios on the voltage-gated ion transport have shown that when the modulation ratio of MXene : GO is 7 : 3, the optimal ion permeation rate is achieved. Thus, the conductive film with voltage-gated nanochannels is a promising alternative for ion transport, opening up new avenues for the further exploration of MXene materials in energy storage devices (Ouyang et al. 2022).